NrdR regulon
Pseudomonas putida KT2440, RegPrecise 3

Biological process: Deoxyribonucleotide biosynthesis
Effector: Deoxyribonucleotides
Regulator family: NrdR
Regulator locus tag: PP_0513
Regulog: NrdR - Pseudomonadaceae
Regulator type: Transcription factor
Regulation mode: repressor
Size: 3 genes in 3 operons
Method: comparative genomics reconstruction; positions are relative to the first gene's start codon

Regulated operons:
- nrdB. Sites: ACACCATATGATGTGC at -375 (score 3.8); GCACAACATATAGGTT at -343 (score 4.7). Genes: nrdB (PP1177): Ribonucleotide reductase of class Ia (aerobic), beta subunit (EC 1.17.4.1).
- nrdA. Sites: CCGCATTATCTTGTAT at -428 (score 3.4); CCACTAGATATAGGGG at -397 (score 5.6). Genes: nrdA (PP1179): Ribonucleotide reductase of class Ia (aerobic), alpha subunit (EC 1.17.4.1).
- topA. Site: CCACTATATATAGCGG at -73 (score 5.7). Genes: topA (PP2139): DNA topoisomerase I (EC 5.99.1.2).
